Ortholog: dipeptidase E
KEGG ortholog K05995
Symbol: pepE
EC: 3.4.13.21

[Genes in model organisms]
Drosophila melanogaster (fruit fly): CG2200
Escherichia coli K-12 MG1655: pepE
